Organism: Pyrococcus horikoshii (strain ATCC 700860 / DSM 12428 / JCM 9974 / NBRC 100139 / OT-3)

Sub-pathway: putrescine from agmatine
Step 1 of 1: Agmatinase, gene PH0083, UniProt O57839, EC 3.5.3.11
  agmatine + H2O = urea + putrescine [RHEA:13929] PMID:15752699
  Cofactors: a divalent metal cation
  Regulation: Inhibited by putrescine. Activity is not affected by arginine and ornithine.
  Evidence for the pathway: curator inference (PMID:15752699)

Pathway: putrescine biosynthesis via agmatine pathway (amine and polyamine biosynthesis) in Pyrococcus horikoshii (strain ATCC 700860 / DSM 12428 / JCM 9974 / NBRC 100139 / OT-3).
